Organism: Flammulina velutipes KACC42780

Genes, in cluster order
- fla2: terpene synthase Fla2

References: PMID 38606577

The cluster makes alpha-cedrene (FunBGCs FBGC00715).